EC 1.1.1.3: homoserine dehydrogenase (BRENDA) (part 1 of 3)
Synonyms: AK-HDH, AK-HSD-1, AK-HSDH, AK-HseDH, aspartate kinase-homoserine dehydrogenase, aspartokinase-homoserine dehydrogenase I, bifunctional aspartate kinase-homoserine dehydrogenase, BsHSD, HDH, hom, hom-1, Hom6, homoserine dehydrogenase 1, homoserine dehydrogenase 2, HSD, HSDH, HseDH, More, orf19.2951, PbHSD, SACOL1362, StHSD, thrA, TM_0547, TTHA0489, TtHSD
BRENDA pathways: threonine metabolism
KEGG pathways: Biosynthesis of secondary metabolites; Cysteine and methionine metabolism; Glycine, serine and threonine metabolism; Lysine biosynthesis; Microbial metabolism in diverse environments
MetaCyc pathways: L-homoserine biosynthesis

Sainis, J.K.; Mayne, R.G.; Wallsgrove, R.M.; Lea, P.J.; Miflin, B.J. Localisation and characterisation of homoserine dehydrogenase isolated from barley and pea leaves (1981), Planta, 152, 491-496.
Organisms: Hordeum vulgare, Pisum sativum
Protein: barley [Hordeum vulgare]; pea [Pisum sativum]
Natural substrates and products: L-aspartate 4-semialdehyde + NAD(P)H <=> L-homoserine + NAD(P)+ (third reaction in the pathway between aspartate and the amino acids threonine, isoleucine, methionine) [Hordeum vulgare, Pisum sativum]
Substrates and products: L-aspartate 4-semialdehyde + NAD(P)H <=> L-homoserine + NAD(P)+ [Hordeum vulgare, Pisum sativum]; L-aspartate 4-semialdehyde + NADH + H+ <=> L-homoserine + NAD+ [Pisum sativum]; L-homoserine + NAD(P)+ <=> L-aspartate 4-semialdehyde + NAD(P)H [Hordeum vulgare, Pisum sativum]
Cofactors: NADH [Hordeum vulgare, Pisum sativum]; NADPH (preferred) [Hordeum vulgare, Pisum sativum]
Inhibitors (-): L-cysteine (slight inhibition of chloroplast isozyme, strong inhibition of cytoplasmic isozyme) [Hordeum vulgare, Pisum sativum]; L-threonine [Hordeum vulgare, Pisum sativum]
KM: 0.027 mM for NADPH (isozyme II) [Pisum sativum]; 0.04 mM for aspartate 4-semialdehyde (isozyme II) [Pisum sativum]; 0.046 mM for NADPH (isozyme I) [Pisum sativum]; 0.066 mM for L-aspartate 4-semialdehyde (isozyme I) [Pisum sativum]; 0.1 mM for L-aspartate 4-semialdehyde (isozyme I) [Hordeum vulgare]; 0.36-0.4 mM for L-aspartate 4-semialdehyde (isozyme II) [Hordeum vulgare]; 0.46 mM for NADH (isozyme II) [Pisum sativum]; 0.46 mM for NADH (isoenzyme II, at pH 7.5, temperature not specified in the publication) [Pisum sativum]
Localisation: chloroplast (isozyme I) [Hordeum vulgare, Pisum sativum]; cytoplasm (isozyme II) [Hordeum vulgare, Pisum sativum]
Source tissue: leaf [Hordeum vulgare, Pisum sativum]
Molecular weight: 34000 Da (gel filtration, isozyme II, cytoplasm) [Pisum sativum]; 69000 Da (gel filtration, isozyme II, cytoplasm) [Hordeum vulgare]; 168000-174000 Da (gel filtration, isozyme I, chloroplasts) [Hordeum vulgare, Pisum sativum]
Purification: separation of the two isozymes using Blue-Sepharose chromatography [Pisum sativum]; separation of the two isozymes using Matrex Gel Red A affinity chromatography [Hordeum vulgare]

Krishnaswamy, S.; Bryan, J.K. Use of monoclonal antibodies for the purification and characterization of the threonine-sensitive isozyme of maize homoserine dehydrogenase (1986), Arch. Biochem. Biophys., 246, 250-262.
Organisms: Zea mays
Protein: corn
Source tissue: seedling
Subunits: x * 85000, SDS-PAGE, threonine sensitive isozyme
Molecular weight: 85000 Da (x * 85000, SDS-PAGE, threonine sensitive isozyme)

Krishnaswamy, S.; Bryan, J.K. Ligand-induced interconversions of maize homoserine dehydrogenase among different states (1983), Arch. Biochem. Biophys., 222, 449-463.
Organisms: Zea mays
Protein: corn
Inhibitors (-): L-threonine
Source tissue: seedling
Storage: -20°C, 0.05 M potassium phosphate buffer, pH 7.5, 1.0 mM EDTA, 2.0 mM dithioerythritol, 5.0 mM L-threonine, 20% v/v glycerol, at least 2 years

Walter, T.J.; Connelly, J.A.; Gengenbach, B.G.; Wold, F. Isolation and characterization of two homoserine dehydrogenases from maize suspension cultures (1979), J. Biol. Chem., 254, 1349-1355.
Organisms: Zea mays
Protein: corn
Substrates and products: L-aspartate 4-semialdehyde + NADPH + H+ <=> L-homoserine + NADP+
Cofactors: NADPH
Inhibitors (-): L-threonine
KM: 0.036 mM for NADPH (threonine resistant isozyme); 0.036 mM for NADPH (threonine-resistant enzyme, pH and temperature not specified in the publication); 0.04 mM for NADPH (threonine sensitive isozyme); 0.04 mM for NADPH (threonine-sensitive enzyme, pH and temperature not specified in the publication); 0.15 mM for L-aspartate 4-semialdehyde (threonine resistant isozyme); 0.15 mM for L-aspartate 4-semialdehyde (threonine-resistant enzyme, pH and temperature not specified in the publication); 0.25 mM for L-aspartate 4-semialdehyde (threonine sensitive isozyme); 0.25 mM for L-aspartate 4-semialdehyde (threonine-sensitive enzyme, pH and temperature not specified in the publication)
Specific activity: 343 µmol/min/mg; 360 µmol/min/mg
Source tissue: cell suspension culture
Subunits: dimer (2 * 38000, SDS-PAGE, threonine resistant isozyme); dimer (x * 89000 + x * 93000, SDS-PAGE, threonine sensitive isozyme); tetramer (x * 89000 + x * 93000, SDS-PAGE, threonine sensitive isozyme)
Molecular weight: 38000 Da (2 * 38000, SDS-PAGE, threonine resistant isozyme); 70000 Da (gel filtration, threonine insensitive isozyme); 89000 Da (x * 89000 + x * 93000, SDS-PAGE, threonine sensitive isozyme); 93000 Da (x * 89000 + x * 93000, SDS-PAGE, threonine sensitive isozyme); 190000 Da (gel filtration threonine sensitive isozyme)
Storage: -20°C, 30 mM potassium phosphate buffer, pH 7.5, 50% v/v glycerol, threonine resistant isozyme at least 2 months stable, threonine sensitive isozyme at least 4 months stable
Purification: threonine sensitive and threonine insensitive isozymes

Di Camelli, C.A.; Bryan, J.K. Comparison of sensitive and desensitized forms of maize homoserine dehydrogenase (1980), Plant Physiol., 65, 176-183.
Organisms: Zea mays
Inhibitors (-): L-threonine
Source tissue: seedling
Organism: corn

Wedler, F.C.; Ley, B.W. Kinetic and regulatory mechanisms for (Escherichia coli) homoserine dehydrogenase-I (1993), J. Biol. Chem., 268, 4880-4888.
Organisms: Escherichia coli
Natural substrates and products: L-aspartate 4-semialdehyde + NAD(P)H <=> L-homoserine + NAD(P)+ (kinetic mechanism)
Substrates and products: L-aspartate 4-semialdehyde + NAD(P)H <=> L-homoserine + NAD(P)+; L-homoserine + NAD(P)+ <=> L-aspartate 4-semialdehyde + NAD(P)H
Cofactors: NADP+; NADPH
Inhibitors (-): L-threonine
KM: 0.013 mM for L-homoserine; 0.073 mM for NADP+; 0.09 mM for NADPH; 0.17 mM for L-aspartate 4-semialdehyde

Grego, S.; Tricoli, D.; Di Marco, G. Comparison of homoserine dehydrogenase from different plant sources (1980), Phytochemistry, 19, 1619-1623.
Organisms: Pisum sativum, Ricinus communis, Triticum aestivum
Protein: pea [Pisum sativum]; castor bean [Ricinus communis]; wheat [Triticum aestivum]
Natural substrates and products: L-aspartate 4-semialdehyde + NAD(P)H <=> L-homoserine + NAD(P)+ [Triticum aestivum, Pisum sativum, Ricinus communis]
Substrates and products: L-homoserine + NAD(P)+ <=> L-aspartate 4-semialdehyde + NAD(P)H [Triticum aestivum, Pisum sativum, Ricinus communis]
Cofactors: NADH (threonine sensitive isozyme can use NADPH or NADH, threonine insensitive isozyme can use NADPH only) [Triticum aestivum, Pisum sativum, Ricinus communis]; NADPH (threonine sensitive isozyme can use NADPH or NADH, threonine insensitive isozyme can use NADPH only) [Triticum aestivum, Pisum sativum, Ricinus communis]
Metals and ions: Cs+ (activation of threonine sensitive enzyme) [Triticum aestivum, Pisum sativum, Ricinus communis]; K+ (activation of threonine sensitive isozyme) [Triticum aestivum, Pisum sativum, Ricinus communis]; Li+ (activation of threonine sensitive isozyme) [Triticum aestivum, Pisum sativum, Ricinus communis]; Na+ (activation of threonine sensitive form) [Triticum aestivum, Pisum sativum, Ricinus communis]; NH4+ (activation of threonine sensitive isozyme) [Triticum aestivum, Pisum sativum, Ricinus communis]
Inhibitors (-): L-threonine (degree of inhibition depends on age of plant; sensitive and insensitive isozymes) [Pisum sativum, Ricinus communis, Triticum aestivum]
KM: 0.031 mM for NADPH (threonine sensitive isozyme) [Triticum aestivum]; 0.032-0.036 mM for NADPH (threonine resistant isozyme) [Triticum aestivum]; 0.043 mM for NADPH (threonine sensitive isozyme) [Triticum aestivum]; 0.13-0.15 mM for L-aspartate 4-semialdehyde (threonine resistant isozyme) [Triticum aestivum]; 0.24-0.25 mM for L-aspartate 4-semialdehyde (threonine sensitive isozyme) [Triticum aestivum]
Specific activity: 0.17 µmol/min/mg [Triticum aestivum]; 2.8 µmol/min/mg [Pisum sativum]; 6.8 µmol/min/mg [Ricinus communis]
Source tissue: seedling [Triticum aestivum, Pisum sativum, Ricinus communis]
Molecular weight: 75000 Da (gel filtration, threonine insensitive isozyme) [Triticum aestivum, Pisum sativum]; 80000 Da (disc gel electrophoresis, threonine insensitive isozyme) [Ricinus communis]; 280000 Da (disc gel electrophoresis, threonine sensitive isozyme) [Ricinus communis]; 290000 Da (gel filtration, threonine sensitive isozyme) [Triticum aestivum]

Epstein, C.C.; Datta, P. Homoserine dehydrogenase of Rhodospirillum rubrum. Physical and chemical characterization (1978), Eur. J. Biochem., 82, 453-461.
Organisms: Rhodospirillum rubrum
Inhibitors (-): p-chloromercuribenzoate
Subunits: dimer (2 * 55000, SDS-PAGE)
Molecular weight: 55000 Da (2 * 55000, SDS-PAGE); 110000 Da (gel filtration, sedimentation equilibrium centrifugation); 220000 Da (gel filtration, aggregated form)

Ogilvie, J.W.; Whitaker, S.C. Reaction of Tris with aldehydes. Effect of Tris on reactions catalyzed by homoserine dehydrogenase and glyceraldehyde-3-phosphate dehydrogenase (1976), Biochim. Biophys. Acta, 445, 525-536.
Organisms: Escherichia coli
Substrates and products: L-aspartate 4-semialdehyde + NAD(P)H <=> L-homoserine + NAD(P)+; L-homoserine + NAD(P)+ <=> L-aspartate 4-semialdehyde + NAD(P)H
Inhibitors (-): Tris

Aarnes, H.; Rognes, S.E. Threonine-sensitive aspartate kinase and homoserine dehydrogenase from Pisum sativum (1974), Phytochemistry, 13, 2717-2724.
Organisms: Pisum sativum
Protein: pea
Substrates and products: L-aspartate 4-semialdehyde + NAD(P)H <=> L-homoserine + NAD(P)+; L-homoserine + NAD(P)+ <=> L-aspartate 4-semialdehyde + NAD(P)H
Cofactors: NADP+; NADPH
Inhibitors (-): L-cysteine; L-threonine (sensitive and insensitive isozymes); methionine
KM: 0.08 mM for L-aspartate 4-semialdehyde (threonine insensitive isozyme); 0.5 mM for L-aspartate 4-semialdehyde (threonine sensitive isozyme)
Source tissue: seedling
Storage: -25°C, 50 mM potassium phosphate buffer, pH 7.2, 15% v/v glycerol, 1 mM EDTA, 1 mM threonine, 14 mM 2-mercaptoethanol

Cavari, B.Z.; Grossowicz, N. Properties of homoserine dehydrogenase in a thermophilic bacterium (1973), Biochim. Biophys. Acta, 302, 183-190.
Organisms: Thermophilic bacterium
Substrates and products: L-aspartate 4-semialdehyde + NAD(P)H <=> L-homoserine + NAD(P)+; L-homoserine + NAD(P)+ <=> L-aspartate 4-semialdehyde + NAD(P)H
Cofactors: NAD+ (low activity); NADP+ (preferred)
Metals and ions: K+ (required); Li+ (can partially replace K+); Na+ (can partially replace K+); NH4+ (can partially replace K+); Rb+ (can partially replace K+)
Inhibitors (-): D-threonine (slight); DL-allo-threonine; L-cysteine (slight); L-threonine
KM: 0.17-0.18 mM for NADP+
pH optimum: 9.8
pH range: 8-10
Temperature optimum: 70 °C
Temperature range: 20-70 °C (no activity at 80°C)

Saiki, T.; Shinshi, H.; Arima, K. Studies on homoserine dehydrogenase from an extreme thermophile, Thermus flavus AT-62. Partial purification and properties (1973), J. Biochem., 74, 1239-1248.
Organisms: Thermus thermophilus
Substrates and products: L-aspartate 4-semialdehyde + NAD(P)H <=> L-homoserine + NAD(P)+; L-homoserine + NAD(P)+ <=> L-aspartate 4-semialdehyde + NAD(P)H
Metals and ions: K+ (activation); Na+ (activation)
Inhibitors (-): L-threonine (not inhibitory)
KM: 0.17-0.18 mM for NADP+
pH optimum: 9
Temperature optimum: above 50°C temperature dependent conformational change
Thermal stability: 70 °C (up to); 80 °C (slow inactivation, protection by K+, Na+); 90 °C (rapid inactivation)
Purification: partial

Morbach, S.; Kelle, R.; Winkels, S.; Sahm, H.; Eggeling, L. Engineering the homoserine dehydrogenase and threonine dehydratase control points to analyse flux towards L-isoleucine in Corynebacterium glutamicum (1996), Appl. Microbiol. Biotechnol., 45, 612-620.
Organisms: Corynebacterium glutamicum
Substrates and products: L-homoserine + NAD(P)+ -> L-aspartate 4-semialdehyde + NAD(P)H
Inhibitors (-): L-cysteine; L-threonine
Variants: G378E (feedback resistance of the enzyme)

Pavagi, S.; Kochhar, S.; Kochhar, V.K.; Sane, P.V. Purification and characterization of homoserine dehydrogenase from spinach leaves (1995), Biochem. Mol. Biol. Int., 36, 649-658.
Organisms: Spinacia oleracea
Protein: spinach; also shows aspartase kinase activity
Substrates and products: DL-aspartate 4-semialdehyde + NADPH + H+ <=> L-homoserine + NADP+; L-aspartate 4-semialdehyde + NAD(P)H <=> L-homoserine + NAD(P)+; L-homoserine + NAD(P)+ <=> L-aspartate 4-semialdehyde + NAD(P)H
Activators (+): Calmodulin (in the presence of above 0.1 mM Ca2+)
Inhibitors (-): aspartate; EGTA; L-cysteine; L-threonine; lysine; methionine; Trifluoperazine
KM: 0.1 mM for DL-aspartate 4-semialdehyde; 0.3 mM for NADH; 0.5 mM for L-aspartate 4-semialdehyde
Source tissue: leaf
Subunits: tetramer (4 * 55000, SDS-PAGE)
Molecular weight: 55000 Da (4 * 55000, SDS-PAGE); 220000 Da (gel filtration)

DeLaBarre, B.; Thompson, P.R.; Wright, G.D.; Berghuis, A.M. Crystal structures of homoserine dehydrogenase suggest a novel catalytic mechanism for oxidoreductases (2000), Nat. Struct. Biol., 7, 238-244.
Organisms: Saccharomyces cerevisiae
Protein: HOM6 (P31116)
Substrates and products: L-aspartate 4-semialdehyde + NAD(P)H -> L-homoserine + NAD(P)+
Cofactors: NADH; NADPH
Subunits: dimer (crystal structure)

Yamaki, H.; Yamaguchi, M.; Imamura, H.; Suzuki, H.; Nishimura, T.; Saito, H.; Yamaguchi, H. The mechanism of antifungal action of (S)-2-amino-4-oxo-5-hydroxypentanoic acid, RI-331: The inhibition of homoserine dehydrogenase in Saccharomyces cerevisiae (1990), Biochem. Biophys. Res. Commun., 168, 837-843.
Organisms: Saccharomyces cerevisiae
Inhibitors (-): (S)-2-amino-4-oxo-5-hydroxypentanoic acid RI-331

Hama, H.; Kayahara, T.; Tsuda, M.; Tsuchiya, T. Inhibition of homoserine dehydrogenase I by L-serine in Escherichia coli (1991), J. Biochem., 109, 604-608.
Organisms: Escherichia coli
Substrates and products: L-aspartate 4-semialdehyde + NAD(P)H <=> L-homoserine + NAD(P)+
Inhibitors (-): L-cysteine; L-serine; L-threonine

Yumoto, N.; Kawata, Y.; Noda, S.; Tokushige, M. Rapid purification and characterization of homoserine dehydrogenase from Saccharomyces cerevisiae (1991), Arch. Biochem. Biophys., 285, 270-275.
Organisms: Saccharomyces cerevisiae
Inhibitors (-): L-threonine; methionine
Specific activity: 51 µmol/min/mg
Subunits: dimer (2 * 40000, SDS-PAGE)
Molecular weight: 40000 Da (2 * 40000, SDS-PAGE); 81000 Da (gel filtration)
Renaturation: denatures in 3 M guanidine-HCl and refolds by simple dilution

Angeles, T.S.; Viola, R.E. The kinetic mechanism of the bifunctional enzyme aspartokinase - Homoserine dehydrogenase I from Escherichia coli (1990), Arch. Biochem. Biophys., 283, 96-101.
Organisms: Escherichia coli
Inhibitors (-): homoserine; NADP+

Jacques, S.L.; Ejim, L.J.; Wright, G.D. Homoserine dehydrogenase from Saccharomyces cerevisiae: kinetic mechanism and stereochemistry of hydride transfer (2001), Biochim. Biophys. Acta, 1544, 42-54.
Organisms: Saccharomyces cerevisiae
Natural substrates and products: L-aspartate 4-semialdehyde + NAD(P)H <=> L-homoserine + NAD(P)+ (kinetic mechanism)
Substrates and products: L-aspartate 4-semialdehyde + NAD(P)H <=> L-homoserine + NAD(P)+; L-homoserine + NAD(P)+ <=> L-aspartate 4-semialdehyde + NAD(P)H
Inhibitors (-): (S)-2-amino-4-oxo-5-hydroxypentanoic acid (RI-331); H-(1,2,4-triazol-3-yl)-DL-alanine; L-threonine (weakly inhibits reverse but not forward reaction); methionine (weakly inhibits reverse but not forward reaction)

Jacques, S.L.; Nieman, C.; Bareich, D.; Broadhead, G.; Kinach, R.; Honek, J.F.; Wright, G.D. Characterization of yeast homoserine dehydrogenase, an antifungal target: the invariant histidine 309 is important for enzyme integrity (2001), Biochim. Biophys. Acta, 1544, 28-41.
Organisms: Saccharomyces cerevisiae
Protein: HOM6 (P31116)
Substrates and products: L-aspartate 4-semialdehyde + NAD(P)H -> L-homoserine + NAD(P)+; L-homoserine + NAD(P)+ <=> L-aspartate 4-semialdehyde + NAD(P)H
Specific activity: 23.7 µmol/min/mg
Variants: H309A (decrease of catalytic activity and elimination of substrate inhibition)
Cloning: overexpression in Escherichia coli
Purification: overexpressed in Escherichia coli

Omori, K.; Komatsubara, S. Role of serine 352 in the allosteric response of Serratia marcescens aspartokinase I-homoserine dehydrogenase I analyzed by using site-directed mutagenesis (1993), J. Bacteriol., 175, 959-965.
Organisms: Serratia marcescens
Protein: also shows aspartase kinase activity
Substrates and products: L-aspartate 4-semialdehyde + NAD(P)H <=> L-homoserine + NAD(P)+; L-homoserine + NAD(P)+ <=> L-aspartate 4-semialdehyde + NAD(P)H
Inhibitors (-): L-threonine

Paris, S.; Wessel, P.M.; Dumas, R. Overproduction, purification, and characterization of recombinant bifunctional threonine-sensitive aspartate kinase-homoserine dehydrogenase from Arabidopsis thaliana (2002), Protein Expr. Purif., 24, 105-110.
Organisms: Arabidopsis thaliana
Protein: AKHSDH2 (O81852) (slightly modified at base 60 c to t, bas 1242 t to g, and base 1403 t to c, the latter modification results in change of Leu468 to Ser; var. Columbia, bifunctional enzyme showing aspartate dehydrogenase and aspartate kinase activity)
Reaction and mechanism: L-homoserine + NAD(P)+ = L-aspartate 4-semialdehyde + NAD(P)H + H+ (bifunctional enzyme showing aspartate kinase, EC 2.7.2.4, and homoserine dehydrogenase activities)
Substrates and products: L-homoserine + NADP+ <=> L-aspartate 4-semialdehyde + NADPH
Metals and ions: Mg2+ (required for aspartate kinase activity)
Inhibitors (-): L-threonine (strong inhibition of both enzyme activities, aspartate dehydrogenase and aspartate kinase activity, by decreasing the affinity of the enzyme for substrate and cofactors, kinetic effects)
KM: kinetics; 0.166 mM for NADP+ (pH 8.0, 37°C, purified recombinant soluble enzyme); 5.2 mM for L-homoserine (pH 8.0, 37°C, purified recombinant soluble enzyme); 5.5 mM for ATP (pH 8.0, 37°C, purified recombinant soluble enzyme); 11.6 mM for L-aspartate (pH 8.0, 37°C, purified recombinant soluble enzyme)
Specific activity: 5.4 µmol/min/mg (purified recombinant soluble enzyme, forward reaction of aspartate kinase); 18.87 µmol/min/mg (purified recombinant soluble enzyme, reverse reaction of homoserine dehydrogenase)
Subunits: hexamer (in absence of L-threonine); tetramer (in presence of L-threonine)
Molecular weight: 320000 Da (in presence of L-threonine, gel filtration); 470000 Da (in absence of L-threonine, gel filtration)
pH optimum: 8 (assay at)
Temperature optimum: 37 °C (assay at)
Storage: -80°C, purified recombinant soluble enzyme, at 3 mg/ml, stable
Names used: AK-HSDH; aspartate kinase-homoserine dehydrogenase

Paris, S.; Viemon, C.; Curien, G.; Dumas, R. Mechanism of control of Arabidopsis thaliana aspartate kinase-homoserine dehydrogenase by threonine (2003), J. Biol. Chem., 278, 5361-5366.
Organisms: Arabidopsis thaliana
Protein: bifunctional enzyme showing aspartate dehydrogenase and aspartate kinase activity
Reaction and mechanism: L-homoserine + NAD(P)+ = L-aspartate 4-semialdehyde + NAD(P)H + H+ (bifunctional enzyme showing aspartate kinase, EC 2.7.2.4, and homoserine dehydrogenase activities)
Substrates and products: L-homoserine + NADP+ <=> L-aspartate 4-semialdehyde + NADPH
Metals and ions: Mg2+ (required for aspartate kinase activity)
Inhibitors (-): L-threonine (the regulatory domain of the enzyme contains 2 binding sites, interaction with Gln443 leads to inhibition of the aspartate kinase activity and facilitates the binding of a second threonine on Gln524 leading to inhibition of the homoserine dehydrogenase activity, inhibition of the forward reactions)
Variants: Q443A (site-directed mutagenesis, altered reaction kinetics for both activities and altered inhibition pattern by L-threonine compared to the wild-type enzyme, asparate kinase activity is completely insensitive to inhibition by L-threonine, overview); Q524A (site-directed mutagenesis, altered reaction kinetics for both activities and altered inhibition pattern by L-threonine compared to the wild-type enzyme, overview)
Subunits: primary and secondary structure comparison, the bifunctional enzyme contains 2 homologous subdomains defined by a common loop-alpha helix-loop-beta strand-loop-beta strand motif, the enzymes' regulatory domain is composed of 2 subdomains, amino acid residues 414-453 and 495-534
Molecular weight: 320000 Da (wild-type enzyme in presence of L-threonine, gel filtration); 470000 Da (wild-type enzyme in absence of L-threonine, mutant enzymes Q443A and Q524A both in presence or absence of L-threonine, gel filtration)
pH optimum: 8 (assay at)
Temperature optimum: 37 °C (assay at)
Names used: AK-HSDH; aspartate kinase-homoserine dehydrogenase

James, C.L.; Viola, R.E. Production and characterization of bifunctional enzymes. Domain swapping to produce new bifunctional enzymes in the aspartate pathway (2002), Biochemistry, 41, 3720-3725.
Organisms: Escherichia coli
Reaction and mechanism: L-homoserine + NAD(P)+ = L-aspartate 4-semialdehyde + NAD(P)H + H+ (bifunctional enzyme showing aspartate kinase, EC 2.7.2.4, and homoserine dehydrogenase activities)
Natural substrates and products: L-aspartate 4-semialdehyde + NADPH <=> L-homoserine + NADP+ (part of the aspartate pathway of amino acid biosynthesis)
Substrates and products: L-aspartate 4-semialdehyde + NADPH <=> L-homoserine + NADP+
KM: 0.41 mM for L-homoserine (recombinant hybrid bifunctional holoenzyme AKIII-HDHI+ containing the interface region, homoserine dehydrogenase activity); 0.68 mM for L-homoserine (recombinant isolated catalytic HDH-domain containing the interface region, homoserine dehydrogenase activity); 1.2 mM for L-homoserine (recombinant wild-type bifunctional holoenzyme, homoserine dehydrogenase activity); 17.2 mM for L-homoserine (recombinant isolated catalytic HDH-domain not containing the interface region, homoserine dehydrogenase activity)
kcat: 0.24 s-1 for L-homoserine (recombinant wild-type bifunctional holoenzyme, homoserine dehydrogenase activity); 0.51 s-1 for L-homoserine (recombinant isolated catalytic HDH-domain not containing the interface region, homoserine dehydrogenase activity); 3.3 s-1 for L-homoserine (recombinant isolated catalytic HDH-domain containing the interface region, homoserine dehydrogenase activity); 24 s-1 for L-homoserine (recombinant hybrid bifunctional holoenzyme AKIII-HDHI+ containing the interface region, homoserine dehydrogenase activity)
Variants: construction of a hybrid enzyme AKIII-HDHI+ by fusing a wild-type monofunctional aspartate kinase AKIII enzyme to the thrA2+ gene, encoding the homoserine dehydrogenase including the interface region of the wild-type bifunctional enzyme, the hybrid enzyme shows highly improved kinetic properties for homoserine dehydrogenase activity, and is not sensitive to L-threonine inhibition
Cloning: both catalytic domains of the enzyme, performing each one of the enzyme activities, are expressed separately with or without the interface region, resulting in increased activity of each domain compared to the wild-type bifunctional holoenzyme, the isolated catalytic domains are no longer allosterically regulated, expression of hybrid holoenzyme AKIII-HDHI+
Purification: recombinant separated catalytic domains
Names used: AK-HDH; aspartokinase-homoserine dehydrogenase I

Ejim, L.; Mirza, I.A.; Capone, C.; Nazi, I.; Jenkins, S.; Chee, G.L.; Berghuis, A.M.; Wright, G.D. New phenolic inhibitors of yeast homoserine dehydrogenase (2004), Bioorg. Med. Chem., 12, 3825-3830.
Organisms: Saccharomyces cerevisiae
Natural substrates and products: L-aspartate 4-semialdehyde + NAD(P)H -> L-homoserine + NAD(P)+ (essential step in amino acids L-methionine, L-threonine, and L-isoleucine biosynthesis)
Substrates and products: L-aspartate 4-semialdehyde + NAD(P)H -> L-homoserine + NAD(P)+
Cofactors: NADH; NADPH
Inhibitors (-): 2,2'-[thiobis[[2-(1,1-dimethylethyl)-5-methyl-4,1-phenylene]oxy]]bis-acetic acid diethyl ester; 4,4'-thiobis[2-(1,1-dimethylethyl)]-5-methyl-phenol; 4,4'-thiobis[2-(1,1-dimethylethyl)]-phenol; 4,4'-thiobis[2-(1-methylethyl)]-phenol; 4,4'-thiobis[5-methyl-2-(1-methylethyl)]-phenol; 4,4'-[1,2-ethanediylbis(thio)]bis[2,6-bis(1-methylpropyl)]-phenol; 4,4'-[1,2-ethanediylbis(thio)]bis[2-(1,1-dimethylethyl)-6-methyl]-phenol; 4-(1-methylheptyl)-1,3-benzenediol; 4-[[2-(2-furanyl)ethyl]thio]-phenol; 4-[[[4-(1,1-dimethylethyl)phenyl]thio]methyl]-2,6-bis(1-methylethyl)-phenol; bis(4-chlorophenyl)ethyloxiranyl-silane; no inhibition by [2-(1,1-dimethylethyl)-4-[[5-(1,1-dimethylethyl)-4-hydroxy-2-methylphenyl]thio]-5-methylphenoxy]-acetic acid and 4-amino-butyric acid 2-tert-butyl-4-(3-tert-butyl-4-hydroxy-phenylsulfanyl)-phenyl ester; [2-(1,1-dimethylethyl)-4-[[5-(1,1-dimethylethyl)-4-hydroxy-2-methylphenyl]thio]-5-methylphenoxy]-acetic acid ethyl ester
Crystal structure: 10 mg/ml purified recombinant enzyme, in TAPS, pH 8.5, in complex with inhibitor 4,4'-thiobis[2-(1-methylethyl)-phenol] in a molar ratio of 1:1, precipitant solution contains either 0.1 CHES, pH 9.5, 35% PEG 600 or 0.1 M CHES, pH 8.5, 40% PEG 400, and 0.2 M NaCl, 0.005 ml protein complex solution are equilibrated against 0.7 ml of precipitant solution using sitting drop technique, 3 months, X-ray diffraction structure determination and analysis at 3.0 A resolution, modeling
Application: pharmacology (enzyme is a target for inhibitor design for construction of antimicrobial agents)

Rognes, S.E.; Dewaele, E.; Aas, S.F.; Jacobs, M.; Frankard, V. Transcriptional and biochemical regulation of a novel Arabidopsis thaliana bifunctional aspartate kinase-homoserine dehydrogenase gene isolated by functional complementation of a yeast hom6 mutant (2003), Plant Mol. Biol., 51, 281-294.
Organisms: Arabidopsis thaliana, Saccharomyces cerevisiae
Protein: var. Bensheim showing threonine and methionine prototrophy, bifunctional enzyme showing aspartate dehydrogenase and aspartate kinase activity, gene akthr2 [Arabidopsis thaliana]; mutant strain M20-20D and wild-type strain S2207A [Saccharomyces cerevisiae]
Reaction and mechanism: L-homoserine + NAD(P)+ = L-aspartate 4-semialdehyde + NAD(P)H + H+ (bifunctional enzyme showing aspartate kinase, 2.7.2.4, and homoserine dehydrogenase activities) [Arabidopsis thaliana]
Natural substrates and products: L-homoserine + NADP+ -> L-aspartate 4-semialdehyde + NADPH [Saccharomyces cerevisiae, Arabidopsis thaliana]
Substrates and products: L-homoserine + NADP+ <=> L-aspartate 4-semialdehyde + NADPH [Arabidopsis thaliana]
Cofactors: NADP+ [Saccharomyces cerevisiae, Arabidopsis thaliana]; NADPH [Arabidopsis thaliana]
Metals and ions: Mg2+ (required for aspartate kinase activity) [Arabidopsis thaliana]
Inhibitors (-): L-threonine [Arabidopsis thaliana]
Source tissue: leaf [Arabidopsis thaliana]; meristem [Arabidopsis thaliana]; akthr2 is not or time-restricted expressed in stem, gynoecium, and during seed formation [Arabidopsis thaliana]; stamen [Arabidopsis thaliana]
Variants: construction of transgenic Arabidopsis thaliana plants by transformation with gene akthr2 via Agrobacterium tumefaciens infection, determination of expression patterns of the gene akthr1 ans akthr2 in the transgenic plants [Arabidopsis thaliana]; mutant strain M20-20D is deficient in gene HOM6 and shows no activity, the defect can be complemented by recombinant expression of the Arabidopsis thaliana gene akthr2 in the mutant yeast cells [Saccharomyces cerevisiae]
Cloning: gene akthr2, DNA sequence determination and analysis, located on chromosome 4, subcloning in Escherichia coli strain DH5alpha, functional complementation of the Saccharomyces cerevisiae homoserine dehydrogenase-deficient hom6 mutant strain and of the aspartate kinase-deficient hom3 mutant strain, conferring L-threonine and L-methionine prototrophy to the yeast cells [Arabidopsis thaliana]
Names used: AK-HSDH [Arabidopsis thaliana]; aspartate kinase-homoserine dehydrogenase [Arabidopsis thaliana]; HSDH [Saccharomyces cerevisiae]

Curien, G.; Ravanel, S.; Robert, M.; Dumas, R. Identification of six novel allosteric effectors of Arabidopsis thaliana aspartate kinase-homoserine dehydrogenase isoforms. Physiological context sets the specificity (2005), J. Biol. Chem., 280, 41178-41183.
Organisms: Arabidopsis thaliana
Substrates and products: L-aspartate 4-semialdehyde + NADPH -> L-homoserine + NADP+
Inhibitors (-): Thr
Cloning: overexpression of AK-HSDH isoform 1 in Escherichia coli
Purification: recombinant enzyme
Names used: AK-HSDH (isoform 1, bifunctional enzyme EC 2.7.2.4/EC 1.1.1.3); aspartate kinase-homoserine dehydrogenase (bifunctional enzyme EC 2.7.2.4/EC 1.1.1.3)

Cahyanto, M.N.; Kawasaki, H.; Nagashio, M.; Fujiyama, K.; Seki, T. Regulation of aspartokinase, aspartate semialdehyde dehydrogenase, dihydrodipicolinate synthase and dihydrodipicolinate reductase in Lactobacillus plantarum (2006), Microbiology, 152, 105-112.
Organisms: Lactiplantibacillus plantarum, Lactiplantibacillus plantarum NCIMB 8826
Substrates and products: L-aspartate 4-semialdehyde + NADPH + H+ -> L-homoserine + NADP+ [Lactiplantibacillus plantarum, Lactiplantibacillus plantarum NCIMB 8826]
Cofactors: NADPH [Lactiplantibacillus plantarum]
Inhibitors (-): Thr does not inhibit homoserine dehydrogenase 1 [Lactiplantibacillus plantarum]; Thr (90% inhibition of homoserine dehydrogenase 2 at 10 mM) [Lactiplantibacillus plantarum]
Cloning: expression in Escherichia coli [Lactiplantibacillus plantarum]
Names used: homoserine dehydrogenase 1 [Lactiplantibacillus plantarum]; homoserine dehydrogenase 2 [Lactiplantibacillus plantarum]

Yilmaz, E.I.; Caydasi, A.K.; Ozcengiz, G. Targeted disruption of homoserine dehydrogenase gene and its effect on cephamycin C production in Streptomyces clavuligerus (2008), J. Ind. Microbiol. Biotechnol., 35, 1-7.
Organisms: Streptomyces clavuligerus, Streptomyces clavuligerus NRRL 3585
Protein: hom (Q56R01) (gene hom) [Streptomyces clavuligerus, Streptomyces clavuligerus NRRL 3585]
Natural substrates and products: L-homoserine + NAD(P)+ <=> L-aspartate 4-semialdehyde + NAD(P)H [Streptomyces clavuligerus, Streptomyces clavuligerus NRRL 3585]
Cofactors: NADP+ [Streptomyces clavuligerus]; NADPH [Streptomyces clavuligerus]
Variants: construction of a hom disruption mutant by insertional inactivation via double crossover leading to up to 4.3fold and 2fold increases in intracellular free L-lysine concentration and specific cephamycin C production, respectively, during stationary phase in chemically defined medium, overview [Streptomyces clavuligerus]
pH optimum: 7 (assay at) [Streptomyces clavuligerus]
Temperature optimum: 22 °C (assay at room temperature) [Streptomyces clavuligerus]
Cloning: gene hom, DNA and amino acid sequence determination and analysis, expression in the auxotroph mutant Escherichia coli CGSC 5075 [Streptomyces clavuligerus]